Pathway figure: Impact of microbial dysbiosis on inflammatory response and immune system
Paper: Microbiota-gut-kidney axis in health and renal disease. Ying Jin, et al. Int J Biol Sci. 2026;22(2). PMC12781074, F4
Possible Homo sapiens genes, matched automatically to the figure's text: TLR4, IRF6, CXCL8, IL6, IL13, TNF

Caption: Impact of microbial dysbiosis on inflammatory response and immune system. Microbial dysbiosis leads to the accumulation of uremic toxins and LPS, which affect the immune system and inflammatory response via two pathways. Harmful metabolites interact with intestinal epithelial cells, leading to activation of NF-κB signaling pathway. Harmful metabolites cross the gut intestinal barrier, activate immune cells, including dendritic cells, macrophages, and neutrophils, and produce pro-inflammatory cytokines, such as IL-1β and TNF-α, leading to inflammatory reactions. Harmful metabolites also promote antigen presentation and initiate host adaptive immune responses by affecting the inflammatory factors. Microbial dysbiosis exacerbates renal fibrosis by increasing the levels of uremic toxins and LPS and by regulating the immune system and inflammatory response
